Alternate Carbon source in Escherichia coli UTI89
Subsystem of iUTI89_1310, a genome-scale metabolic model of Escherichia coli UTI89. It holds 3 reactions and 5 genes.

1. D Galactosamine 6 phosphate isomerase
   N Acetyl D galactosamine 6 phosphate + H2O → D Galactosamine 6 phosphate + Ammonium  (cytosol)
   Genes: agaI

2. N Acetyl D Galactosamine 6 phosphate isomerase, EC 5.3.1.-
   D Galactosamine 6 phosphate + H2O → Ammonium + D-Tagatose 6-phosphate  (cytosol)
   Genes: agaI

3. D Galactosamine transport via PEPPyr  periplasm
   D Galactosamine [periplasm] + Phosphoenolpyruvate [cytosol] → D Galactosamine 6 phosphate [cytosol] + Pyruvate [cytosol]
   Genes: UTI89_C3565 and agaB and agaC and agaD